TNFRSF11A
Type: protein
Organism: Homo sapiens
Identifier: Q9Y6Q6
Protein name: Tumor necrosis factor receptor superfamily member 11A

Curated causal relations that act on it:
1. TNFSF11 (Tumor necrosis factor ligand superfamily member 11) up-regulates the activity of TNFRSF11A by binding.
  Evidence (PMID 12897775; Homo sapiens): RANKL, a member of the tumour necrosis factor superfamily, is most abundantly expressed as a cell-surface protein by bone-marrow stromal cells. It interacts with its receptor RANK (which is encoded by Tnfrsf11a) on macrophages and mature osteoclasts.
2. TRAF6 (TNF receptor-associated factor 6) up-regulates the activity of TNFRSF11A by binding.
  Evidence (PMID 10075662; Homo sapiens): TRAF6 interacts with a novel motif located between residues 340 and 358 of RANK. TRAF6-binding region (340-358), but not the TRAF2 or TRAF5-binding region, is necessary and sufficient for RANK-induced NF-kappaB activation.
3. CNOT3 (CCR4-NOT transcription complex subunit 3) represses the expression of TNFRSF11A by transcriptional regulation.
  Evidence (PMID 24550297; Mus musculus, RAW-264.7 cell): Our results reveal that CNOT3 is a critical regulator of bone mass acting on bone resorption through posttranscriptional down-regulation of RANK mRNA stability, at least in part, even in aging-induced osteoporosis.